MNXR103857: RE3263

Reaction: N,N-dimethylindoliumolate (MNXM158251) = N,N-dimethyldopaminequinone (MNXM163443)
Not balanced or not checked.

The same reaction in each source database:
- BiGG RE3263C (RE3263): 2 H+ + N,N-dimethylindoliumolate = N,N-dimethyldopaminequinone
- VMH RE3263C: N,N-dimethyldopaminequinone => 2 h + N,N-dimethylindoliumolate
